MNXR116815: RXN-11263.c

Reaction: S-adenosyl-L-homocysteine + H(+) + dihydroxyferuloyl-sinapoyl spermidine = S-adenosyl-L-methionine + N(1),N(5),N(10)-tris[(E)-5-hydroxyferuloyl]spermidine
Mass and charge balanced.
Compounds:
- S-adenosyl-L-homocysteine (MNXM1102167; chebi:57856), C14H20N6O5S, charge 0, SMILES NC1=NC=NC2=C1N=CN2[C@@H]1O[C@H](CSCC[C@H]([NH3+])C(=O)[O-])[C@@H](O)[C@H]1O
- H(+) (MNXM1; mnx:PROTON), H, charge 1, SMILES [H+]
- dihydroxyferuloyl-sinapoyl spermidine (MNXM93353; metacycM:CPD-11668), C38H45N3O12, charge 0, SMILES COC1=CC(/C=C/C(=O)NCCCCN(CCCNC(=O)/C=C/C2=CC(OC)=C(O)C(OC)=C2)C(=O)/C=C/C2=CC(O)=C(O)C(OC)=C2)=CC(O)=C1O
- S-adenosyl-L-methionine (MNXM1363767; chebi:59789), C15H23N6O5S, charge 1, SMILES C[S+](CC[C@H]([NH3+])C(=O)[O-])C[C@H]1O[C@@H](N2C=NC3=C2N=CN=C3N)[C@H](O)[C@@H]1O
- N(1),N(5),N(10)-tris[(E)-5-hydroxyferuloyl]spermidine (MNXM1372239; chebi:232335), C37H43N3O12, charge 0, SMILES COC1=CC(/C=C/C(=O)N(CCCCNC(=O)/C=C/C2=CC(OC)=C(O)C(O)=C2)CCCNC(=O)/C=C/C2=CC(OC)=C(O)C(O)=C2)=CC(O)=C1O
EC numbers: 2.1.1; 2.1.1.-

The same reaction in each source database:
- MetaCyc RXN-11263: S-adenosyl-L-methionine + trihydroxyferuloyl spermidine => H+ + dihydroxyferuloyl-sinapoyl spermidine + S-adenosyl-L-homocysteine
- ModelSEED rxn21588 (RXN-11263.c): S-Adenosyl-L-methionine + N1,N5,N10-Tri-(hydroxyferuloyl)-spermidine = S-Adenosyl-homocysteine + H+ + N',N''-bis(5-hydroxyferuloyl)-N'''-sinapoylspermidine
